An enzyme

Reaction:
- S-adenosyl-L-methionine + 3'-hydroxyflavone = S-adenosyl-L-homocysteine + 3'-methoxyflavone

Reactions in KEGG:
- S-Adenosyl-L-methionine + Luteolin <=> S-Adenosyl-L-homocysteine + Chrysoeriol (R03587)
- S-Adenosyl-L-methionine + 3'-Hydroxyflavone <=> S-Adenosyl-L-homocysteine + 3'-Methoxyflavone (R10824)

Substrates:
- S-adenosyl-L-methionine; 3'-hydroxyflavone

Products:
- S-adenosyl-L-homocysteine; 3'-methoxyflavone

Pathways:
- Flavone and flavonol biosynthesis (map00944)

The enzyme described above: flavone 3'-O-methyltransferase
EC 2.1.1.42
Class: Transferases > Transferring one-carbon groups > Methyltransferases
Systematic name: S-adenosyl-L-methionine:3'-hydroxyflavone 3'-O-methyltransferase
Also called: o-dihydric phenol methyltransferase; luteolin methyltransferase; luteolin 3'-O-methyltransferase; o-diphenol m-O-methyltransferase; o-dihydric phenol meta-O-methyltransferase; S-adenosylmethionine:flavone/flavonol 3'-O-methyltransferase; quercetin 3'-O-methyltransferase

Comment:
- The enzyme prefers flavones with vicinal 3',4'-dihydroxyl groups.

Orthologs:
- caffeic acid 3-O-methyltransferase / acetylserotonin O-methyltransferase / flavone 3'-O-methyltransferase (COMT, K13066): Arabidopsis OMT1

History:
- EC 2.1.1.42 created 1976, modified 2011

References:
- Ebel J et al. Purification and properties of an o-dihydricphenol meta-O-methyltransferase from cell suspension cultures of parsley and its relation to flavonoid biosynthesis. Biochim Biophys Acta 268:313-26 (1972) PMID:5026305
- Muzac I et al. Functional expression of an Arabidopsis cDNA clone encoding a flavonol 3'-O-methyltransferase and characterization of the gene product. Arch Biochem Biophys 375:385-8 (2000) PMID:10700397
- Poulton JE et al. O-Methylation of flavonoid substrates by a partially purified enzyme from soybean cell suspension cultures. Arch Biochem Biophys 180:543-9 (1977) PMID:18099
- Kim BG et al. Characterization of an O-methyltransferase from soybean. Plant Physiol Biochem 44:236-41 (2006) PMID:16777424
- Lee YJ et al. Cation dependent O-methyltransferases from rice. Planta 227:641-7 (2008) PMID:17943312
